Oxalate degradation in Shigella dysenteriae serotype 1 (strain Sd197)

Class: Metabolic intermediate degradation

Sub-pathway: CO(2) and formate from oxalate
Step 1 of 2: Formyl-CoA:oxalate CoA-transferase, gene frc (SDY_2572), UniProt Q32DG9, EC 2.8.3.16
  formyl-CoA + oxalate = oxalyl-CoA + formate [RHEA:16545]
  Function: Involved in the catabolism of oxalate and in the adapatation to low pH via the induction of the oxalate-dependent acid tolerance response (ATR). Catalyzes the transfer of the CoA moiety from formyl-CoA to oxalate (By similarity).
  Evidence for the pathway: by sequence model
